A drug group

## Class
  Neuropsychiatric agent

The drug group described above: Anxiolytics, benzodiazepine derivatives
KEGG drug group DG01914

## Members
  D00293  Diazepam (JP19/USP/INN)  <JP/US>
  Chlordiazepoxide
  D00267  Chlordiazepoxide (JP19/USP/INN)  <JP>
  D00693  Chlordiazepoxide hydrochloride (JAN/USP)  <US>
  Medazepam
  D01292  Medazepam (JP19/INN)  <JP>
  D04882  Medazepam hydrochloride (USAN)
  D00464  Oxazepam (JAN/USP/INN)  <US>
  Clorazepic acid
  C06921  Clorazepate
  D00694  Clorazepate dipotassium (JP19/USP)  <JP/US>
  D03562  Clorazepate monopotassium (USAN)
  D00365  Lorazepam (JP19/USP/INN)  <JP/US>
  Adinazolam
  D02770  Adinazolam (USAN/INN)
  D02771  Adinazolam mesylate (USAN)
  D01245  Bromazepam (JP19/USAN/INN)  <JP>
  D01253  Clobazam (JAN/USAN/INN)  <JP/US>
  D04650  Ketazolam (USAN/INN)
  D00470  Prazepam (JP19/USAN/INN)
  D00225  Alprazolam (JP19/USP/INN)  <JP/US>
  D00338  Halazepam (USAN/INN)
  D07314  Pinazepam (INN)
  D07315  Camazepam (INN)
  D08283  Nordazepam (INN)
  D01354  Fludiazepam (JP19/INN)
  D01293  Ethyl loflazepate (JP19/INN)  <JP>
  D01514  Etizolam (JP19/INN)  <JP>
  D01328  Clotiazepam (JP19/INN)  <JP>
  D01268  Cloxazolam (JP19/INN)  <JP>
  D01254  Tofisopam (JP19/INN)  <JP>
  D03083  Bentazepam (USAN/INN)
  D01316  Mexazolam (JAN/INN)
  D01278  Oxazolam (JP19/INN)  <JP>
  D01286  Flutazolam (JAN/INN)
  D01279  Flutoprazepam (JAN/INN)
  D03737  Dextofisopam (USAN/INN)
  D04721  Levotofisopam (USAN/INN)
  D05942  Sulazepam (USAN/INN)
  D06231  Triflubazam (USAN/INN)
  D07784  Delorazepam (INN)

## Comment
  ATC code: N05BA
